Heme O biosynthesis: steps and enzymes across species

Class: Porphyrin-containing compound metabolism. Curated in 488 organisms.

Sub-pathway: heme O from protoheme
Step 1 of 1:
- Protoheme IX farnesyltransferase (EC 2.5.1.141), 449 proteins: heme b + (2E,6E)-farnesyl diphosphate + H2O = Fe(II)-heme o + diphosphate
- Protoheme IX farnesyltransferase 1 (EC 2.5.1.141), 38 proteins: heme b + (2E,6E)-farnesyl diphosphate + H2O = Fe(II)-heme o + diphosphate
- Protoheme IX farnesyltransferase 2 (EC 2.5.1.141), 38 proteins: heme b + (2E,6E)-farnesyl diphosphate + H2O = Fe(II)-heme o + diphosphate
- Protoheme IX farnesyltransferase, mitochondrial (EC 2.5.1.141), 1 protein: heme b + (2E,6E)-farnesyl diphosphate + H2O = Fe(II)-heme o + diphosphate
